(11Z)-Tetradecenoyl-CoA (cpd04124) in ModelSEED biochemistry

formula C35H56N7O17P3S, charge -4, mass 972.0; SMILES CC/C=C\CCCCCCCCCC(=O)SCCNC(=O)CCNC(=O)[C@H](O)C(C)(C)COP(=O)([O-])OP(=O)([O-])OC[C@H]1O[C@@H](n2cnc3c(N)ncnc32)[C@H](O)[C@@H]1OP(=O)([O-])[O-]; InChIKey WFGNMSCJASVFQK-UQEDNJKXSA-J

Synonyms: (11Z)-tetradec-11-enoyl-CoA; (Z)-11-Tetradecenoyl-CoA; (Z)-11-tetradecenoyl-CoA; cis-tetradec-11-enoyl-CoA

KEGG C06737; MetaCyc Z-11-TETRADECENOYL-COA

Formed in:
- NADH + O2 + H+ + Myristoyl-CoA => 2 H2O + NAD + (11Z)-Tetradecenoyl-CoA (rxn03632, EC 1.14.99.32)
- NADPH + O2 + H+ + Myristoyl-CoA => 2 H2O + NADP + (11Z)-Tetradecenoyl-CoA (rxn04995, EC 1.14.99.32)
- O2 + H+ + Myristoyl-CoA + NADH-P-OR-NOP <=> 2 H2O + (11Z)-Tetradecenoyl-CoA + NAD-P-OR-NOP (rxn17134, EC 1.14.99.32)
- O2 + 2 H+ + Myristoyl-CoA + 2 FERROCYTOCHROME-B5 <=> 2 H2O + (11Z)-Tetradecenoyl-CoA + 2 FERRICYTOCHROME-B5 (rxn40685, EC 1.14.19.5)
Consumed in:
- 2 NADPH + 2 H+ + (11Z)-Tetradecenoyl-CoA <=> 2 NADP + CoA + (11Z)-tetradec-11-enol (rxn42975)
- O2 + 2 H+ + (11Z)-Tetradecenoyl-CoA + 2 FERROCYTOCHROME-B5 <=> 2 H2O + 2 FERRICYTOCHROME-B5 + (10E,12E)-tetradec-10,12-dienoyl-CoA (rxn43882)